Co-treatment with coffee decoction and tamoxifen markedly induces apoptosis by activating p53 in MCF-7 cells
Coffee decoction enhances tamoxifen proapoptotic activity on MCF-7 cells. Megumi Funakoshi-Tago, et al. Sci Rep. 2020;10:19588. PMC7659352, Figure 13

The co-treatment with coffee decoction and tamoxifen markedly induces apoptosis by activating p53 in MCF-7 cells. A major ingredient of coffee, caffeine reduces the expression of ERα mRNA, which is excessively expressed in breast cancer cells. Caffeine and some ingredients cooperatively inhibit the activation of the MEK-ERK pathway and Akt, which are critical for the proliferation of breast cancer cells. The co-treatment with coffee and tamoxifen cooperatively induce apoptosis by strongly activating p53 in MCF-7 cells.

Possible Homo sapiens genes, matched automatically to the figure's text: BAX, TFF1, CTSD, GREB1, PGR
